Relations of Homo sapiens C1GALT1 in Recon X, through Pathway Commons
The pairs below are inferred automatically from reactions and complexes. Any citations are for those, not for the pair itself.

C1GALT1 catalyses a step that follows the step catalysed by GALNT1 [PMID 9765313, 10767557, 11677243, 12417297, 12507512, 12634319 and 1 more]; GALNT11 [PMID 9765313, 10767557, 11677243, 12417297, 12507512, 12634319 and 1 more]; GALNT12 [PMID 9765313, 10767557, 11677243, 12417297, 12507512, 12634319 and 1 more]; GALNT13 [PMID 9765313, 10767557, 11677243, 12417297, 12507512, 12634319 and 1 more]; GALNT14 [PMID 9765313, 10767557, 11677243, 12417297, 12507512, 12634319 and 1 more]; GALNT15 [PMID 9765313, 10767557, 11677243, 12417297, 12507512, 12634319 and 1 more]; GALNT2 [PMID 9765313, 10767557, 11677243, 12417297, 12507512, 12634319 and 1 more]; GALNT3 [PMID 9765313, 10767557, 11677243, 12417297, 12507512, 12634319 and 1 more]; GALNT4 [PMID 9765313, 10767557, 11677243, 12417297, 12507512, 12634319 and 1 more]; GALNT5 [PMID 9765313, 10767557, 11677243, 12417297, 12507512, 12634319 and 1 more]; GALNT6 [PMID 9765313, 10767557, 11677243, 12417297, 12507512, 12634319 and 1 more]; GALNT7 [PMID 9765313, 10767557, 11677243, 12417297, 12507512, 12634319 and 1 more]; GALNT8 [PMID 9765313, 10767557, 11677243, 12417297, 12507512, 12634319 and 1 more]; GALNT9 [PMID 9765313, 10767557, 11677243, 12417297, 12507512, 12634319 and 1 more]; SLC35A2 [PMID 8889805, 9010752, 9399569, 9562625, 11677243, 11784306].
C1GALT1 catalyses a step that precedes the step catalysed by A4GNT [PMID 10430883, 11677243]; ENTPD4 [PMID 9556635, 10393803, 10858452, 11677243]; GCNT1 [PMID 9915862, 10753916, 11677243]; GCNT3 [PMID 9915862, 10753916, 11677243]; GCNT4 [PMID 9915862, 10753916, 11677243]; ST3GAL1 [PMID 8027041, 10504389, 11677243].
C1GALT1 controls consumption of Tn antigen [PMID 11677243]; UDP-D-galactose(2-) [PMID 11677243].
C1GALT1 controls production of UDP(3-) [PMID 11677243, 18537974, 24643043]; beta-D-galactosyl-(1->3)-N-acetyl-D-galactosaminyl group [PMID 11677243].